ILK-PARVB-ARHGEF6 complex

Organism: Homo sapiens

Subunits:
Rho guanine nucleotide exchange factor 6 (ARHGEF6, UniProt Q15052). Acts as a RAC1 guanine nucleotide exchange factor (GEF)
Integrin-linked protein kinase (ILK, UniProt Q13418), EC 2.7.11.1. Receptor-proximal protein kinase regulating integrin- mediated signal transduction. May act as a mediator of inside-out integrin signaling. Focal adhesion protein part of the complex ILK-PINCH. This complex is considered to be one of the convergence points of integrin- and growth factor-signaling pathway. Could be implicated in mediating cell architecture, adhesion to integrin substrates and anchorage-dependent growth in epithelial cells. Phosphorylates beta-1 and beta-3 integrin subunit on serine and threonine residues, but also AKT1 and GSK3B
Beta-parvin (PARVB, UniProt Q9HBI1). Adapter protein that plays a role in integrin signaling via ILK and in activation of the GTPases CDC42 and RAC1 by guanine exchange factors, such as ARHGEF6. Is involved in the reorganization of the actin cytoskeleton and formation of lamellipodia. Plays a role in cell adhesion, cell spreading, establishment or maintenance of cell polarity, and cell migration.